Amitriptyline
Aedes aegypti, Comparative Toxicogenomics Database, MeSH D000639

Interactions in context:
- Amitriptyline inhibits the reaction [Dopamine results in increased activity of DOP1R2 protein] (PMID 22292096)
- Amitriptyline inhibits the reaction [[Dopamine results in increased activity of DOP1R2 protein] which results in increased abundance of Cyclic AMP] (PMID 22292096)
